A compound

[Properties]
- Formula: C4H11N5
- Exact mass: 129.1014
- Mol weight: 129.16

[Pathways]
- AMPK signaling pathway (map04152)
- Longevity regulating pathway (map04211)
- Bile secretion (map04976)

The compound described above: Metformin
KEGG compound C07151

[Comment]
- Same as: D04966

[Cross-references]
- CAS: 657-24-9
- PubChem: 9360
- PDB-CCD: MF8[PDBj]
- NIKKAJI: J9.463C
